Possible Homo sapiens genes, matched automatically to the figure's text: EOS, IKZF4, PRSS33, FAM20C, BRCA2, FANCD2, PSEN1, GABPA, NFE2L2, HMOX1, IGHE

Caption: Schematic Illustration of the Mechanism by Which Falcarindiol Alleviates Airway Inflammation and Oxidative Stress via Activation of the Nrf2 Pathway
Paper: Falcarindiol alleviates airway inflammation and oxidative stress in asthma through Nrf2 pathway activation. Xiuhua Jiang, et al. Sci Rep. 2026;16(NA). PMC13022489, F8
Pathway figure: Falcarindiol alleviates airway inflammation and oxidative stress in asthma through Nrf2 pathway activation
